hsa-miR-205-5p
Homo sapiens, miRTarBase

Content: experimentally tested microRNA to target interactions; genes are those of the organism named

Repressed targets with strong evidence (53):
- ACSL1 (acyl-CoA synthetase long chain family member 1): Luciferase reporter assay, qRT-PCR, Western blot (site AAUUUCCAAAAACAAUGAAGGA); PMID 24462768
- ACSL4 (acyl-CoA synthetase long chain family member 4): Luciferase reporter assay, qRT-PCR, Western blot (site UAUUAUAAACAAGAAUGAAGGU); PMID 24576478
- AMOT (angiomotin): Luciferase reporter assay, Western blotting, qRT-PCR, in vitro cullelar assays (site UUGAUUGUUGAUUUAAUGAAGGA); PMID 37545216
- ANGPT2 (angiopoietin 2): Immunohistochemistry (IHC), In situ hybridization, Microarray, qRT-PCR, Western blotting (site AUAUGAAGGU); PMID 31547870
- AR (androgen receptor): Immunoprecipitation, In situ hybridization, Luciferase reporter assay, Micorarray, QRTPCR, Wetsern blot; PMID 23571738
- BCL2 (BCL2 apoptosis regulator): Immunohistochemistry, qRT-PCR, Western blot; Luciferase reporter assay, Western blot; Luciferase reporter assay, qRT-PCR, Western blot; PMID 24297308, 23612742, 26397843
- BCL6 (BCL6 transcription repressor): Luciferase reporter assay, Western blot (site  UUUUUUAACCAAAGG-UGAAGGAA, UUUUUUAACCAAAGG-GTCGACAA); PMID 22870299
- BRCA1 (BRCA1 DNA repair associated): Luciferase reporter assay, Western blotting, qRT-PCR (site agGACUUCUG); PMID 31514456
- CCN1 (cellular communication network factor 1): Western blot; PMID 23056551
- CCN2 (cellular communication network factor 2): Western blot; PMID 23056551
- CCNJ (cyclin J): Luciferase reporter assay, Western blot; PMID 26469956
- CENPF (centromere protein F): Immunohistochemistry, Luciferase reporter assay, qRT-PCR, Western blot; PMID 26059417
- CLDN11 (claudin 11): Western blotting, qRT-PCR, In situ hybridization (site CCUCAAUUCAUCAAUAUGAAGGA); PMID 33971623
- E2F1 (E2F transcription factor 1): Luciferase reporter assay, qRT-PCR, Western blot (site ugcauguaccggggaaugaaggu, ugcauguaccggggaggcggccu); Reporter assay; Luciferase reporter assay, Western blot (site UGCAUGUACCGGGGAAUGAAGGU, UGCAUGUACCGGGGAAUGCCGGU); Luciferase reporter assay, qRT-PCR, Western blot, Reporter assay; PMID 22578566, 21454583, 23629002, 20026422
- E2F5 (E2F transcription factor 5): Reporter assay; PMID 21454583, 20026422
- EGLN2 (egl-9 family hypoxia inducible factor 2): Luciferase reporter assay, Microarray, qRT-PCR, Western blot (site CAUGACCCCAUUAGGUAUGGAGAG, CAUGACCCCAUUAGGUCCCGGCAG); PMID 22859986
- ERBB2 (erb-b2 receptor tyrosine kinase 2): qRT-PCR, Western blot; Luciferase reporter assay, qRT-PCR, Western blot (site UGUGUCCUCAGGGAGCAGGGAAGGC, UGUGUCCUCAGGGAGCAGGC); PMID 21787752, 26181203
- ERBB3 (erb-b2 receptor tyrosine kinase 3): Luciferase reporter assay, Reporter assay;Other (site GGCACUCCUGGAGAUAUGAAGGA); Luciferase reporter assay; Luciferase reporter assay, qRT-PCR, Western blot (site GGCACTCCTGGAGATATGAAGGA, GGCACTCCTGGAGATGCCGGCCA); Luciferase reporter assay, Microarray, Western blot; Western blot, qRT-PCR; Luciferase reporter assay, qRT-PCR, Western blot, Microarray, Other, Reporter assay;Other; PMID 19238171, 20065103, 19276373, 20864407, 23519125, 20026422
- ERP29 (endoplasmic reticulum protein 29): Luciferase reporter assay, Western blotting, RNA-seq, qRT-PCR; PMID 31602229
- ESRRG (estrogen related receptor gamma): Luciferase reporter assay (site AAUGAAGGA, UGAAGGA); PMID 23589079
- EZR (ezrin): Luciferase reporter assay, Microarray (site auuuuuuaauuucuAUGAAGG); PMID 25597268
- HMGB1 (high mobility group box 1): ChIP-seq, Luciferase reporter assay, Next Generation Sequencing (NGS), pSILAC, qRT-PCR, Western blot (site UUGAAAGUCUGUCCUUGAAGGAC); PMID 26183718
- HMGB3 (high mobility group box 3): Luciferase reporter assay, qRT-PCR, Western blot (site UCACUUAGGGCUGAGAUGAAGGA, UUACUGUCCGUAGCAAUGAAGGA); PMID 24098490
- IL24 (interleukin 24): Luciferase reporter assay, qRT-PCR, Western blot (site cttaaagtgatgggtgactaggcaatgaagtaattctct); Luciferase reporter assay (site cttaaagtcatgggtgactaggcaatgaagtaattctctaggaaagcatga); PMID 20737563, 23212344
- IL32 (interleukin 32): Luciferase reporter assay, qRT-PCR, Western blot (site agatggccttgccttgtggcccagaagggtcagaaggacc); PMID 20737563
- INPPL1 (inositol polyphosphate phosphatase like 1): Western blot, Luciferase reporter assay, Northern blot, Reporter assay;Western blot;Other (site GUCCGUCCGGAAAUGAAGGA, GUCCGUCCGGAACAACCAAA); PMID 19033458
- ITGA5 (integrin subunit alpha 5): Immunohistochemistry, Luciferase reporter assay, qRT-PCR, Western blot (site GAGGAGCTGGGGATCCCTCCCCCCCATGCACTGTGAAGGACCC); PMID 24434435
- KCNJ10 (potassium inwardly rectifying channel subfamily J member 10): Luciferase reporter assay, qRT-PCR, Western blot (site GAGAUAGCUGAUGAAGGA); PMID 23950153
- LAMC1 (laminin subunit gamma 1): Luciferase reporter assay, qRT-PCR, Western blot (site aguacucuuguuucuaugaagga, aguacucuuguuucuaccggcca); PMID 22578566
- LMNA (lamin A/C): Luciferase reporter assay, Microarray (site acagugguuuuauacUGAAGGa); PMID 25597268
- LRP1 (LDL receptor related protein 1): qRT-PCR, Luciferase reporter assay, Western blot (site GUAUAAAUGUAAAAAUGAAGGA); PMID 19665999
- LRRK2 (leucine rich repeat kinase 2): Luciferase reporter assay, qRT-PCR, Western blot (site GUCUGAGGCCACCUUACUUCCU); PMID 23125283
- MED1 (mediator complex subunit 1): Luciferase reporter assay, Western blot (site UUUUAGUGCAUGUAUAUGAAGGG, CCUUGAUGCAUUUGCAUGAAGGU); qRT-PCR, Western blot; PMID 20065103, 22869146
- NEAT1 (nuclear paraspeckle assembly transcript 1): Immunoprecipitaion (IP), Luciferase reporter assay, qRT-PCR, Western blotting (site accACUCAAGCCAAUGAAGGu); Immunoprecipitaion (IP), Luciferase reporter assay, qRT-PCR, Western blotting (site GACCTGAAGGAATTCTTCCT); PMID 34101306, 32065361
- NRP1 (neuropilin 1): Luciferase reporter assay, Western blotting, qRT-PCR; PMID 32420217
- PHLPP2 (PH domain and leucine rich repeat protein phosphatase 2): ChIP-seq, ELISA, Immunohistochemistry, Luciferase reporter assay, qRT-PCR, Western blot (site UUCCGACUCCCAAUCAUGAAGGC); Immunohistochemistry, Luciferase reporter assay, qRT-PCR, Western blot; PMID 23856247, 25977341
- PRDX2 (peroxiredoxin 2): 2-D Gel Electrophoresis (2DGE), qRT-PCR, Western blot; PMID 26633009
- PTEN (phosphatase and tensin homolog): Luciferase reporter assay, qRT-PCR, Western blot (site UCUUAAGAUCCACAAAUGAAGGG, UCUUAAGAUCCACAAAAGUACGG); ChIP-seq, ELISA, Immunohistochemistry, Luciferase reporter assay, qRT-PCR, Western blot (site UCUUAAGAUCCACAAAUGAAGGG); qRT-PCR, Western blot; Luciferase reporter assay, qRT-PCR, Western blot (site AAUGAAGG); Luciferase reporter assay, Western blot (site cuuaagauccacaAAUGAAGGg); Luciferase reporter assay, qRT-PCR, Western blot, ChIP-seq, ELISA, Immunohistochemistry; PMID 24084898, 23856247, 23564023, 25973003, 27974696, 32913516
- PTPRM (protein tyrosine phosphatase receptor type M): Immunohistochemistry, Luciferase reporter assay, Microarray, QRTPCR; PMID 23497265
- RAD17 (RAD17 checkpoint clamp loader component): Luciferase reporter assay, Western blotting, qRT-PCR (site gccaaauaucaaGAUGUGAAGGa); PMID 31514456
- RUNX2 (RUNX family transcription factor 2): Luciferase reporter assay (site AUGAAGGA, AUCCCGGA); PMID 27035764
- SATB2 (SATB homeobox 2): Luciferase reporter assay, qRT-PCR, Western blot; PMID 25961955
- SMAD1 (SMAD family member 1): Luciferase reporter assay, qRT-PCR, Western blot; PMID 23800974
- SMAD2 (SMAD family member 2): Luciferase reporter assay, qRT-PCR, Western blot; PMID 27574009
- SMAD4 (SMAD family member 4): Luciferase reporter assay, qRT-PCR, Western blot; PMID 23800974
- SRC (SRC proto-oncogene, non-receptor tyrosine kinase): Reporter assay; PMID 21330408
- TP73 (tumor protein p73): qRT-PCR, Western blot; PMID 22871739
- UVRAG (UV radiation resistance associated): Luciferase reporter assay, qRT-PCR, Western blot; PMID 26181203
- VEGFA (vascular endothelial growth factor A): Luciferase reporter assay, Reporter assay (site CCAGAAACCUGAAAUGAAGGA); Flow, Luciferase reporter assay, qRT-PCR, Western blot (site CCAGAAACCUGAA-AUGAAGGA); Luciferase reporter assay; Luciferase reporter assay, qRT-PCR, Western blot (site AUGAAGG); ELISA, Luciferase reporter assay, Other, Reporter assay, Flow, qRT-PCR, Western blot (site AUCCAGAAACCUGAAAUGAAGGA); PMID 19238171, 22159356, 25172656, 26396534, 32065361
- YES1 (YES proto-oncogene 1, Src family tyrosine kinase): Reporter assay; PMID 21330408
- YY1 (YY1 transcription factor): Luciferase reporter assay, qRT-PCR, Western blot (site caguucaugcagcuccucagaa, caguucaugcagcucaaaagaa); PMID 24763883
- ZEB1 (zinc finger E-box binding homeobox 1): Luciferase reporter assay, Microarray, Western blot (site GAAUAUGUGGUAACAUAUGAAGGA); Western blot; ChIP-seq, LacZ reporter assay; Luciferase reporter assay, qRT-PCR, Western blot (site AAUAUGUGGUAACAUAUGAAGGA, AAUAUGUGGUAACAUUACUUCCA); PMID 18376396, 22555458, 23474752, 27082508
- ZEB2 (zinc finger E-box binding homeobox 2): Luciferase reporter assay, Microarray, Western blot; ChIP-seq, LacZ reporter assay; Luciferase reporter assay, Microarray, Western blot, immunoblot, qRT-PCR, Other, ChIP-seq, LacZ reporter assay; PMID 18376396, 23474752, 20026422, 31665050

Tested and not found to be a functional target (2):
- SIGMAR1 (sigma receptor chaperone 1): Luciferase reporter assay; PMID 20065103
- DDX5 (DEAD-box helicase 5): Luciferase reporter assay; PMID 20065103

Weak evidence from HITS-CLIP, PMID 19536157 (19):
GM2A, KCTD16, KCTD20, KLHL5, MAPK14, NCAPG, NUDT21, PHF8, RGS6, SLC5A12, SPDL1, TEX56P, TM9SF2, TMEM201, TMSB4X, TXNL1, VTI1A, XPOT, YWHAH

Weak evidence from HITS-CLIP, PMID 22473208 (51):
VAMP1, YEATS2, GNAS, LPCAT1, NDUFB2, TOLLIP, NUFIP2, MGLL, MMD, XPR1, PICALM, GUCD1, SARAF, RFX7, PLAGL2, CLIP1, PANK1, COXFA4, TAF11, AFF4, RAP2B, MED13, B4GALT6, B4GALT5, ETNK1,
NOTCH2, LYN, MARCKS, UBE2Z, CUL5, STK38L, TMEM123, NIPA2, CDK6, NSF, ENPP4, XTBD1, SQLE, PARD6B, LRRC59, PIP4P1, PHC2, AFF1, SERTAD2, CZIB, LYSMD3, IPO7, RTN3, DMXL2, CPEB3,
PTPRJ

Weak evidence from HITS-CLIP, PMID 23313552 (3):
RAN, CDK1, BAMBI

Weak evidence from HITS-CLIP, PMID 23824327 (24):
TNFSF8 NEK9 TMEM239 TCF20 SHISA6 JMJD1C CREB1 VPS52 CFAP65 SLC25A25 PRR15 SRD5A1 RBBP4 MRPL44 BCL9L SLC7A2 PAIP2B ANGPTL7 PAPPA-AS1 SLC41A1 PRRG4 NOX5 SMNDC1 PLCXD2

Weak evidence from HITS-CLIP, PMID 28735896 (2):
ZSWIM5, ABCF1

Weak evidence from PAR-CLIP, PMID 20371350 (1):
- BPNT2 (3'(2'), 5'-bisphosphate nucleotidase 2)

Weak evidence from PAR-CLIP, PMID 21572407 (2):
- HOXA11 (homeobox A11)
- ZNF585B (zinc finger protein 585B)

Weak evidence from PAR-CLIP, PMID 22012620 (11):
- IFT54 (intraflagellar transport 54)
- LRRTM4 (leucine rich repeat transmembrane neuronal 4)
- MAML2 (mastermind like transcriptional coactivator 2)
- BORCS5 (BLOC-1 related complex subunit 5)
- CILK1 (ciliogenesis associated kinase 1)
- BDP1 (BDP1 general transcription factor IIIB subunit)
- ACP1 (acid phosphatase 1)
- PHF12 (PHD finger protein 12)
- MAP3K9 (mitogen-activated protein kinase kinase kinase 9)
- PRLR (prolactin receptor)
- SLC39A14 (solute carrier family 39 member 14)

Weak evidence from PAR-CLIP, PMID 22100165 (1):
TEX35

Weak evidence from PAR-CLIP, PMID 22291592 (4):
DHCR24, ACTRT3, F2RL2, GOT1

Weak evidence from PAR-CLIP, PMID 23446348 (5):
DNAJA1 EID2B SLC38A1 IFTAP RAB11FIP1

Weak evidence from PAR-CLIP, PMID 23592263 (6):
- NFAT5 (nuclear factor of activated T cells 5)
- ETF1 (eukaryotic translation termination factor 1)
- SMIM13 (small integral membrane protein 13)
- SERINC3 (serine incorporator 3)
- LCOR (ligand dependent nuclear receptor corepressor)
- RNF217 (ring finger protein 217)

Weak evidence from PAR-CLIP, PMID 23708386 (1):
NPRL3

Weak evidence from PAR-CLIP, PMID 26701625 (1):
- HSPA8 (heat shock protein family A (Hsp70) member 8)

Weak evidence from PAR-CLIP, PMID 27292025 (2):
- MAOA (monoamine oxidase A)
- MDH2 (malate dehydrogenase 2)

Weak evidence from immunoblot, qRT-PCR, PMID 19244118 (1):
PRKCE
